# Acarbose 7IV-phosphate <=> Acarbose
KEGG reaction R11305

[Equation]
Acarbose 7IV-phosphate <=> Acarbose

[Compounds]
Acarbose (C06802, C25H43NO18)
Acarbose 7IV-phosphate (C21156, C25H44NO21P)

[Substrate-product pairs]
Acarbose / Acarbose 7IV-phosphate (RC00017)

[Pathways]
Acarbose and validamycin biosynthesis (map00525)
Metabolic pathways (map01100)
Biosynthesis of secondary metabolites (map01110)

[Modules]
Acarbose biosynthesis, sedoheptulopyranose-7P => acarbose (M00814)

[Comment]
unclear reaction
